UBP1 (upstream binding protein 1)
Homo sapiens, CollecTRI

Content: signed transcription factor to target gene interactions collected from curated and text-mined resources

Activated targets (1):
- CYP2A6 (cytochrome P450 family 2 subfamily A member 6): GEREDB; PMID 15716014

Targets with no sign in the literature, counted as activated by default (2):
- CYP2B6 (cytochrome P450 family 2 subfamily B member 6): ExTRI; PMID 8751713
- CYP11A1 (cytochrome P450 family 11 subfamily A member 1): ExTRI, TRRUST; PMID 15471945, 18004979
